Left side:
- (10E,12Z)-octadecadienoate: CHEBI:77200; formula C18H31O2, charge -1; SMILES CCCCC/C=C\C=C\CCCCCCCCC(=O)[O-]
- H2O [water]: CHEBI:15377; formula H2O, charge 0; SMILES O
Right side:
- (10S)-hydroxy-(12Z)-octadecenoate [10(S)-HOME(1−)]: CHEBI:194434; formula C18H33O3, charge -1; SMILES CCCCC/C=C\C[C@@H](O)CCCCCCCCC(=O)[O-]
Reaction SMILES (left to right): CCCCC/C=C\C=C\CCCCCCCCC(=O)[O-].[H]O[H]>>CCCCC/C=C\C[C@@H](O)CCCCCCCCC(=O)[O-]
Status: approved, chemically balanced.

Enzymes curated in Swiss-Prot (1 proteins, 1 organisms):
- Lactiplantibacillus plantarum (Lactobacillus plantarum): cla-hy, Linoleate hydratase (G9MAP1; physiological direction right-to-left; experimental; PMID:24127592)

Literature: PMID:24127592

These participants make up RHEA:75727: (10E,12Z)-octadecadienoate + H2O = (10S)-hydroxy-(12Z)-octadecenoate
